MNXR175247: acetyl-CoA:corrinoid protein O-acetyltransferase

Reaction: acetyl-CoA + Corrinoid-Fe-S-proteins = carbon monoxide(1+) + CoA + a [methyl-Co(III) corrinoid Fe-S protein]
Not balanced or not checked.
Compounds:
- acetyl-CoA (MNXM1104266; chebi:57288), C23H34N7O17P3S, charge -4, SMILES CC(=O)SCCNC(=O)CCNC(=O)[C@H](O)C(C)(C)COP(=O)([O-])OP(=O)([O-])OC[C@H]1O[C@@H](N2C=NC3=C2N=CN=C3N)[C@H](O)[C@@H]1OP(=O)([O-])[O-]
- Corrinoid-Fe-S-proteins (MNXM506988; seedM:cpd26754)
- carbon monoxide(1+) (MNXM726638; chebi:58072), CHO, charge 1, SMILES [H]C#[O+]
- CoA (MNXM727276; chebi:57287), C21H32N7O16P3S, charge -4, SMILES CC(C)(COP(=O)([O-])OP(=O)([O-])OC[C@H]1O[C@@H](N2C=NC3=C2N=CN=C3N)[C@H](O)[C@@H]1OP(=O)([O-])[O-])[C@@H](O)C(=O)NCCC(=O)NCCS
- a [methyl-Co(III) corrinoid Fe-S protein] (MNXM8875; metacycM:Methylated-corrinoid-Fe-S-Proteins), C68H98CoN16O16P*2, charge 2, SMILES [*]N[C@@H](CC1=CNC=[NH+]1)C([*])=O.COC1=CC=C2C(=C1)[NH+]=CN2[C@H]1O[C@H](CO)[C@@H](OP(=O)([O-])O[C@H](C)CNC(=O)CC[C@@]2(C)C3=C(C)C4=[N+]5C(=CC6=[N+]7C(=C(C)C8=[N+]9[C@@](C)([C@@H]([C@@H]2CC(N)=O)N3[Co-2]579C)[C@@](C)(CC(N)=O)[C@@H]8CCC(N)=O)[C@@](C)(CC(N)=O)[C@@H]6CCC(N)=O)C(C)(C)[C@@H]4CCC(N)=O)[C@H]1O
EC numbers: 2.3.1.169 (CO-methylating acetyl-CoA synthase)

The same reaction in each source database:
- ModelSEED rxn19033 (acetyl-CoA:corrinoid protein O-acetyltransferase; ACETYLSYNCLTH-RXN.c; CO-methylating acetyl-CoA synthase): Acetyl-CoA + Corrinoid-Fe-S-proteins = CoA + CO + Methylated-corrinoid-Fe-S-Proteins
